Selenium (part 1 of 3)
Homo sapiens, Comparative Toxicogenomics Database, MeSH D012643

Selenium results in increased expression of mRNA:
- AAMP, AATF, ABCA7, ABCF3, ABHD17A, ABHD2, ABR, ACAA2, ACADS, ACIN1, ACO2, ACOT2, ACTB, ACTG1, ACTN1, ACTN4, ACTR1A, ACTR1B, ACY1, ADAP1, ADCY6, ADD1, ADGRB1, ADRA2C, ADRM1, AGPAT2, AGRN, AIP, AK1, AK2, AKT1, ALAS1, ALDH4A1, ALDOA, ALG3, ALS2CL, ANAPC15, ANAPC2, ANPEP, AP1B1, AP1M2, AP2A2, AP2M1, AP2S1, APEH, APLP2, APOE, APOL1, APOL3, AQP3, ARAF, ARF5, ARFGAP2, ARFIP2, ARFRP1, LDLRAP1, ARHGDIA, ARL6IP4, ARPC1A, ARPC1B, ARPC4, ASAP3, ASB1, ASCC2, ASL, ASMTL, ASS1, ATF4, ATF5, ATG13, ATG9A, ATP2B4, ATP6AP1, ATP6V0D1, B3GAT3, BAG1, BAG6, BAP1, BATF, BAZ1B, BCL2L1, BCL3, BCL7B, BICDL1, BICRA, BIN1, BLTP2, BLVRB, BRD2, BRF2, BRMS1, BSCL2, BST2, BYSL, C11orf68, C1QB, CABIN1, CALCOCO1, CALHM2, CALM3, CALU, CAMK2B, CAPG, CAPN1, CAPNS1, CAPZB, CAVIN1, CBX7, CCHCR1, CCND1, CD2BP2, CD74, CD99, CDC42EP4, CDH3, CDK10, CDK2AP2, CDK4, CEL, CES1, CHD3, CHD4, CHKA, CHMP1A, CHMP2A, CHN2, CHPF, CHRNA4, CHRNE, CHST3, CHST6, CIZ1, CKB, CLDN4, CLN3, CLPTM1, CLTB, CLU, CNN2, CNN3, CNPY3, COG7, COG8, COL18A1, COL6A2, COMMD4, COPE, COPG1, COPS7A, CPSF1 (PMID 19244175)
- CRAT, CREB3, CRELD1, CRTC1, CRYBG2, CSF1, CSK, CSNK1E, CSNK2B, CST3, CTBP1, CTDNEP1, CTNNA1, CTNNBL1, CTSA, CTSB, CUEDC2, CUL7, CXXC1, CYB561D2, DAPK3, DCTN1, DCXR, DDAH2, DDOST, DDX39B, DDX41, DDX49, DEDD, DENND2B, DES, DGCR6, DGCR8, DHCR24, DHCR7, DHPS, DHRS4, DHRS7B, DHX30, CCDC85B, DMWD, DNPEP, DOHH, DOLPP1, DRC4, DRG2, DUOX1, DUSP8, DXO, DYNC1H1, E2F1, E2F4, E4F1, ECSIT, EDF1, EEF1A2, EEF1D, EFCAB14, EFEMP2, EFHD2, EHD2, EIF3B, EIF3C, EIF4G1, EIF6, EMILIN1, EML2, EMP2, EMP3, ENDOG, ENG, ENO2, EPHB6, EPHX2, EPN2, ERBB2, ERCC1, ERGIC3, ESS2, EVC, EWSR1, EXOSC4, EYA2, F11R, FAAH, FADS3, FAM107A, FAM32A, FAM3A, FAM50A, FAM53B, FARP1, FARSA, FASN, FBLN1, FBLN5, FBXL8, FBXO17, FBXO2, FCGRT, FIS1, FKBP1A, FLII, FLNA, FLOT1, FLOT2, FRAT1, FTL, FUS, FZR1, GANAB, GAPDH, GATAD2A, GBP, GCAT, GFUS, GIPC1, GJB1, GLG1, GLI2, GMPPA, GMPR2, GNAI2, GNB2, GNL1, GNRH2, GOLGA3, GORASP1, GPI, GPKOW, GPR107, GPR137, GPX3, GPX4, GRINA, GRK6, GRN, GSK3A, GSN, GSTP1, GTF2F1, GTF3C1, H2AX, H6PD, HAGH, HARS1, HAUS4, HDGF, HDLBP, HGS (PMID 19244175)
- HIP1R, HIRIP3, HLA-B, HLA-C, HLA-DPA1, HLA-DQB1, HLA-DRA, HLA-DRB3, HLA-E, HLA-F, HLA-G, HMBS, HMGXB3, HMX1, HNRNPD, HNRNPM, HPCAL1, HPN, HRAS, HSD17B8, HSP90AB1, HSPA1A, HSPB1, HTR4, ICA1, ID1, IDH3B, IDH3G, IDUA, IFI35, IFI6, IFITM1, IFITM2, IFITM3, IFRD2, IGFBP2, IGFBP4, IGFBP6, IGHM, IK, IL17RC, IL4R, ILK, ILRUN, INPP5K, INTS1, INTS15, INTS3, IRF3, IRF9, ISYNA1, ITGA3, ITM2C, KCTD17, KDM6B, KEAP1, KIAA0040, KIF1C, KLF6, KMT2B, KPNA6, KPNB1, KRT17, KRT18, KRT19, KRT7, KRT8, LAMB3, LAMP1, LARP, LARP4B, LDLRAD4, LIME1, LITAF, LMAN2, LMNA, LPAR1, LRRC41, LSP1, LSR, LTBP3, LTBP4, LTBR, LY6E, LYPLA2, MACROH2A2, MAGED2, MALL, MAN1B1, MAN2B1, MAP2K2, MAP2K3, MAP4, MAP7D1, MAPK11, MARCHF2, MARCKS, MAX, MAZ, MBD3, MCF2L, MCM5, MCM7, MCRS1, MDK, MED15, MED24, RAB8A, MFAP2, MGAT1, MIIP, MINK1, MISP, MLEC, MLF2, MLST8, MMP2, MMP24, MMS19, MON1B, MPST, MPV17, MRPL12, MRPL2, MRPL34, MRPL4, MRPL49, MRPL9, MSN, MUC4, MVK, MVP, MX1, MYH9, MYL6, MYO18A, MZF1, NAA10, NAGK, NAGLU, NCKAP1, NAPA, NASP, NCDN, NDUFS3, NDUFV1, NECTIN2, NELFA, NF2, NFIC (PMID 19244175)
- NFKBIB, NINJ1, NOMO3, NOTCH3, NPEPL1, NT5DC2, NUCB1, NUDC, NUP93, NUTF2, OAZ1, OAZ2, OBSL1, OGFR, OPTN, OS9, OSBP2, OSGEP, OVGP1, PAFAH1B3, PAK4, PALM2AKAP2, PANK4, PC, PCBP1, PCDHGC3, PCOLCE, PCSK7, PDLIM4, PDLIM7, PEA15, PEF1, PES1, PEX14, PFKL, PFN1, PGAP2, PIEZO1, PIH1D1, PIK3CD, PITPNA, PITPNM1, PITX1, PJA1, PKD1, PKM, PLAAT3, PLEC, PLEKHJ1, PLEKHO1, PLLP, PLVAP, PLXNB2, PML, PNKP, PNPLA6, POLA2, POLDIP3, POLL, POLR2A, POLR2C, POR, PPIB, PPIL2, PPM1J, PPME1, PPP1CA, PPP1R10, PPP1R14B, PPP2R1A, PPP2R5D, PPP4C, PPP6R2, PRAF2, PRDM2, PRKAG1, PRKD2, PRMT1, PRMT2, PRMT5, PRPF6, PRPF8, PRSS8, PRX, PSAP, PSMB10, PSMB4, PSMC1, PSMC4, PSMD4, PSMD6, PSMD8, PSME1, PTGDS, PTGES, PTMS, PTOV1, PTPA, PTPN18, PTPN6, PUF60, PYCARD, PYGB, QTRT1, RAB11B, RAB2A, RAB25, RABAC1, RAD23A, RALY, RANBP3, RANGAP1, RASSF1, RBCK1, RBM10, RBM14, RBM42, RBM5, RBMS1, RBPMS, RECQL5, RELA, RETREG2, RFTN1, RHBDD3, RHOG, RING1, RND1, RNF114, RNF220, RNF40, RNH1, RNPEP, RNPS1, RPRD2, RPS6KA1, RPS6KA2, RRP1, RRP7A, RSAD1, RUSC2, RUVBL1, RUVBL2, S100A11, S100A6, SAFB, SAFB2, SARDH, SART1, SCAMP3 (PMID 19244175)
- SCO2, SDC3, SEC13, SEC23B, EXOC3, SEMA3B, SERPINF1, SF3A2, SF3B4, SGF29, SGSH, SHB, SIGIRR, SIN3B, SIPA1L3, SIRPA, SKI, SLC25A1, SLC25A22, SLC25A37, SLC25A6, SLC39A7, SLC3A2, SLC44A4, SLC67A1, SLC6A8, SLC75A1, SLC7A5, SLC7A8, SMARCA4, SMARCD2, SMARCD3, SMG5, SMG7, SMOX, SMTN, SMURF1, SNF8, SNRNP35, SNRPB, SNU13, SNX1, SNX17, SORBS3, SPG7, SPINT1, SPSB3, SPTAN1, SREBF2, SRSF1, SRSF9, SSNA1, SSRP1, ST14, STAB1, STBD1, STK11, STK24, STOML2, STT3A, STUB1, STYXL1, SUMO2, SUPT5H, SYNJ2, SYNPO, TADA3, TAF10, TAGLN2, TALDO1, TAP1, TAPBP, TARBP2, TAX1BP3, TBC1D9B, TBCB, TBL3, TCEA2, VPS72, TEAD3, TECR, TFEB, THAP11, THAP7, THYN1, TIMP3, TKT, TLE2, TLN1, TM9SF4, TMEM222, TMEM53, TMEM63A, TMPRSS2, TMPRSS6, CLEC3B, TNFAIP2, TNFRSF12A, TNK1, TNS2, TOX4, TP53, TPI1, TPM2, TPP1, TRAF4, TRAFD1, TRAPPC14, TREX1, TRIB2, TRIM28, TRIM29, TRIP6, TRO, TRRAP, TSC2, TSPAN14, TSR3, TSSC4, TUBA1B, TUBA1C, TUBA3C, TUBA4A, TUBB, TUBB3, TYMP, U2AF1, UBA1, UBA7, UBAP2L, UBE2L3, UBE2Z, UBE4B, UBN1, UBXN1, UBXN6, UFD1, UNC5B, UQCRC1, USE1, USF2, VAMP8, VARS2, VAT1, VILL, VIM, VIPR1, VKORC1, VPS28, VPS39 (PMID 19244175)
- VPS4A, WASF2, WBP2, WDR1, WDR45, WDR6, WFDC2, WNT5B, WRAP53, YBX3, YIPF3, ZCWPW1, ZER1, ZNF212, ZNF219, ZNF324, ZNF358, ZNF500, ZNF580, ZNF768, ZYX, ZZEF1 (PMID 19244175)
- CCL3L1, CXCL1, CXCL2, CXCL8, FFAR2, G0S2, IER3, IL1B, KCNJ15, KLF12, NLRP3, PTX3, SOD2, TNF, TNFAIP6, TNFRSF10C, TRA2A (PMID 17293063)
- A2M, HHIP, IGFBP3 (PMID 18997278)
- CD44 (PMID 18196609)
- GPX1 (PMID 10874123)
- HMOX1 (PMID 20478284)
- SELENBP1 (PMID 16380993)
- SELENOW (PMID 15823556)

Selenium results in decreased expression of mRNA:
- AASS, ACP1, ADAMTS5, ADCY2, ADD3, ADH1B, AIMP1, ALCAM, AMPD3, AMY2A, ANGPT1, ANKRA2, APC, APP, PDS5B, ARG2, ARIH1, ARL5A, ASXL1, ASXL2, ATG12, ATG14, ATMIN, ATP10D, ATP2C1, ATP5ME, ATP5PD, ATP5PF, ATP6V0E1, ATP6V1C1, ATRX, ATXN1, ATXN7, AVL9, AXL, BARD1, BBX, BCL11A, BCLAF1, BDH2, BICD1, BLTP3B, BPTF, C14orf132, C1orf50, C1orf54, C2CD5, C2orf42, C7orf25, CALD1, CALR, CAP2, CAPN7, CASP8, CBLB, CBX5, CCSER2, CDC14B, CDC16, CDC23, CDC42BPA, CDC73, CDH11, CDKN1C, CDS1, CELF2, CEP170, CEP290, CEP350, CEP57, CERT1, CFH, CHD1, CHD9, CHORDC1, CKAP2, CKS2, CLCC1, CLCN3, CMC2, CNIH1, CNIH4, CNOT8, CNPY2, COL14A1, COL4A3, COMMD3, COPS8, COX6A1, COX7A1, COX7A2, COX7B, COX7C, COXFA4, CPA3, CPD, CCPG1, CRBN, CREB1, CREBBP, CRN, CSNK1A1, CSNK2A1, CSPP1, CSTA, CTBP2, CTBS, CTSO, CUL3, CUTC, CYP3A4, CYP3A5, DAAM1, DACT1, DDX17, DDX18, DDX24, DDX39B, DDX3Y, DEGS1, DENND10P1, DERA, DESI2, DICER1, DIP2C, DLG1, DMTF1, DMXL2, DNA2, DNAJA3, DNAJB4, DNAJC9, DPYD, DR1, DSC2, DSE, DYM, DYNLRB1, E2F6, ECM2, EDNRA, EFHC1, EHBP1, EIF1B, EIF2AK2, ELP1, EMSY, EOLA1, EPB41L4B, EVI5 (PMID 19244175)
- EXOSC8, EXT2, EZR, F2R, FAM111A, FAM149A, FAN1, FAT4, FAXDC2, FBXL5, FBXO11, FBXO28, FECH, FERMT1, FHOD3, FIG4, FKBP3, FLRT3, FOLH1, FOXF2, FXR1, FZD7, GALNT1, GBP1, GGPS1, GLG1, GLMN, GMNN, GNAS, GNS, GOSR1, GPR137B, GRIA2, GSDME, GSK3B, GTF2H2, GTPBP8, GULP1, GUSBP15, H3-3A, H4C6, HADHA, HAUS3, HEPH, HERC2P2, HES1, HIPK2, HLA-F, HLF, HMGXB4, HNMT, HOMER1, HOOK1, HS3ST3A1, HSP90AA1, HSP90B1, HSPA9, HSPBAP1, IARS1, ID2, ID2B, EIF5B, IFNA10, IFT74, IFT81, IGF2R, IL6ST, INTS6, IQCB1, IQCK, ITGAE, KANSL2, KIF5C, KLF9, KLHDC10, KLHL20, KPNA1, KPNB1, KRR1, KTN1, LBHD1, LIMCH1, LIPT1, LPIN1, LRRFIP1, LUC7L2, LUC7L3, LYPLA1, MACF1, MACIR, MAGI2, MALT1, MAP3K5, MAP3K7, MAP3K8, MARCHF6, MAU2, MBD1, MBD4, MBNL1, MCCC1, SAXO6, ME1, MED13L, METAP2, MIOS, MIS12, MLEC, MMUT, MON2, MRPL44, MRPS33, MSH5, MTF2, MTMR9, MYO6, N4BP2L2, NACA, NAV2, NCOA2, NDUFA1, NDUFB1, NDUFB2, NDUFS4, NEK1, NEK2, NFAT5, NFE2L2, NFS1, NIBAN1, NID2, NIPBL, NKTR, NOC3L, NOL8, NOP10, NOP56, NR2C1, NR3C1, NSMAF, NUCKS1, OLA1, OPA1, OSBPL1A, OTULINL, PAGE4, PALLD, PAM, PAXBP1, PCM1 (PMID 19244175)
- PCP4, PCSK5, PCYOX1L, PDE8A, PDSS2, PER3, PEX1, PEX3, PGAP1, PGM3, PHACTR2, PHF3, PIGG, PIGK, PIGP, PKN2, PLA2G12A, PLCB4, PLEKHA5, PLOD2, PLPP3, PMPCB, PMS1, PNISR, POLR2K, POLR2M, PON2, POSTN, PPAT, PPFIBP1, PPIG, PPP1R9A, PPP2R5E, PRKCB, PRKCI, PRMT3, PRP4K, PRPF40A, PRRC2C, PSIP1, PTPRO, PTX1, PWP1, R3HDM1, RAB14, RABGAP1, RAD23B, RALBP1, RALGPS1, RANBP2, RANBP9, RAPGEF6, RBBP6, RBM25, RBM4, RBMS1, RCHY1, RCOR3, RDH11, RECK, RECQL, RGPD8, RHOBTB1, RHOBTB3, RNASEH1, RND3, RNF111, RO60, RPL10A, RPL14, RPL23, RPL27, RPL31, RPL37A, RPL38, RPL39, RPL7, RPS20, RPS21, RPS25, RPS27, RPS27L, RPS29, RPS7, RSRC2, RSRP1, RUFY3, RYBP, SACS, SAR1B, SAT1, SATB1, SCAF4, SCAMP1, SCAPER, SCD5, SCML1, SCML2, SCRG1, SDCCAG8, SEC16A, SEC22B, SEC24B, SEC62, SECISBP2L, SELENOP, SEM1, SERBP1, SERTAD2, SETBP1, SETD6, SETMAR, SF1, SF3B1, SHANK2, SIAH1, SIRT1, SKIC3, SLC19A1, SLC19A2, SLC1A1, SLC25A12, SLC25A16, SLC25A17, SLC25A36, SLC35D1, SLC4A4, SLC4A7, SLC6A2, SLIT2, SMARCA5, SMARCC1, SMCHD1, SMURF2, SNAP25, SNRNP27, SOBP, SON, SOS1, SOX4, SOX9, SP100, SPCS2, SPEN, SRPK1, SRSF10, SRSF11, SRSF7, SS18L2, SSX2IP (PMID 19244175)
- STAG2, STK38L, SULF1, SUPT7L, SUZ12, SYNCRIP, TAF2, TAF5L, TASOR, TBC1D30, TBC1D8B, TBL1X, TCAF1, TCERG1, TCF12, TCF7L2, TCTN1, TERF1, TFB2M, TGFBR3, THOC2, THSD7A, THUMPD1, TIA1, TIMM8A, TIMM8B, TIMM9, TM2D1, TMA7, TMEM168, TMEM243, TMEM258, TMF1, TMSB15A, TMSB15B, TNFSF10, TNPO1, TNPO2, TOMM7, TOP1, TPR, TRA2A, TRAPPC2B, TRAPPC8, TRGC1, TRIM24, TRIM27, TRIM36, TRIM38, TRIM52, TRIT1, TRMT11, TRMT61B, TRPC4, TTC17, TTC3, TTC31, TUG1, TULP3, TUT7, TXLNGY, UBA52, UBAP2, UBE2V1, UBL3, UBN1, UBXN4, UGCG, UPF3A, UPF3B, UQCR10, UQCRB, UQCRH, UQCRQ, USP3, USP33, USP4, USP47, USP9X, USPL1, UTP11, UTP25, VCPKMT, WASHC3, WDR19, WDR5B, WSB1, WWP1, XPO6, YLPM1, YWHAE, ZBTB11, ZBTB44, ZC2HC1A, ZC3H15, ZC3HAV1, ZCCHC2, ZCCHC24, ZCCHC8, ZEB1, ZKSCAN1, ZMYM2, ZMYM4, ZNF12, ZBTB35, ZNF148, ZNF180, ZNF195, ZNF211, ZNF26, ZNF264, ZNF274, ZNF337, ZNF492, ZNF552, ZNF573, ZNF586, ZNF85, ZWINT (PMID 19244175)
- EGFR, MMP14, MMP15, MMP16, MMP2, MMP24, MMP9, TIMP1, TIMP2, TIMP3, TIMP4 (PMID 17390030)
- AR, KLK3 (PMID 14729601)
- CXCL9, HSPB2 (PMID 18997278)
- MYC, TERT (PMID 17948765)
- MUC5AC (PMID 17512462)
- ZNF91 (PMID 17293063)

Selenium results in increased expression of protein:
- CAT, HMOX1, OGG1 (PMID 20478284)
- GPX1, GPX4 (PMID 17052796)
- IGFBP3, RXRA (PMID 15318950)
- BCL2L11 (PMID 17339365)
- CD44 (PMID 18196609)
- FADD (PMID 17970047)
- HSPA1A (PMID 19652462)
- SELENBP1 (PMID 16380993)
- TNFRSF10B (PMID 12432279)
- TXNRD1 (PMID 17150329)

Selenium deficiency results in decreased expression of mRNA:
- CCNB1, CCNC, CCND2, CDK1, CDK2, CDK4, MYC, PCNA (PMID 11925459)
- GPX1, GPX4 (PMID 15670848)
- CASP8 (PMID 37422542)
- SELENOW (PMID 15823556)

Selenium deficiency results in increased expression of mRNA:
- ADAM17, HSP90AA1, HSPD1, IL16, IL1B, MLKL, PTGS2, RIPK1, RIPK3, TNFRSF1A (PMID 37422542)

Selenium deficiency results in increased expression of protein:
- HSP90AA1, HSPD1, IL1B, IL6, MLKL, PTGS2, RIPK1, RIPK3, TNFRSF1A (PMID 37422542)

Selenium results in increased activity of protein:
- CASP8 (PMID 12432279)
- CAT (PMID 17512462)
- GPX1 (PMID 15203190)
- TXNRD1 (PMID 12949356)
- TXNRD2 (PMID 15471857)

Selenium results in decreased expression of protein:
- BCL2, TP53 (PMID 17523932)
- KLK3 (PMID 14729601)

Selenium results in decreased methylation of gene:
- AEBP2, PRICKLE2 (PMID 21606628)

Selenium results in decreased phosphorylation of protein:
- AKT1, GSK3B (PMID 17339365)

Selenium results in decreased localization of protein:
- AR (PMID 16648561)

Selenium results in increased cleavage of protein:
- BID (PMID 12432279)

Selenium deficiency results in decreased expression of protein:
- CASP8 (PMID 37422542)

Selenium affects the activity of protein:
- GPX1 (PMID 19125369)

Selenium analog results in increased activity of protein:
- GPX4 (PMID 11673642)

Selenium deficiency results in decreased expression of:
- MIR26A1 (PMID 37422542)

Selenium results in decreased activity of protein:
- TERT (PMID 17948765)

Interactions in context:
- Selenium inhibits the reaction [T-2 Toxin results in decreased expression of A2M mRNA] (PMID 21144892)
- Selenium promotes the reaction [T-2 Toxin results in decreased expression of A2M protein] (PMID 21144892)
- [Selenium co-treated with Vitamin E] results in decreased expression of AASS mRNA (PMID 19244175)
- Selenium inhibits the reaction [Cadmium results in decreased expression of ABLIM2 mRNA] (PMID 34773240)
- [Selenium co-treated with Vitamin E] results in decreased expression of ACADS mRNA (PMID 19244175)
- [Selenium co-treated with Vitamin E] results in increased expression of ACOT2 mRNA (PMID 19244175)
- Selenium inhibits the reaction [Cadmium results in decreased expression of ACOXL mRNA] (PMID 34773240)
- bisphenol A promotes the reaction [Selenium deficiency results in increased expression of ADAM17 mRNA] (PMID 37422542)
- [Selenium deficiency co-treated with bisphenol A] results in increased expression of ADAM17 protein (PMID 37422542)
- [Selenium co-treated with Vitamin E] results in increased expression of ADCY2 mRNA (PMID 19244175)
- [Selenium co-treated with Vitamin E] results in decreased expression of ADISSP mRNA (PMID 19244175)
- [Cadmium analog co-treated with Selenium analog co-treated with zinc sulfide analog] results in increased expression of ADORA2A mRNA (PMID 21481475)
- [Selenium co-treated with Vitamin E] results in decreased expression of AGPAT2 mRNA (PMID 19244175)
- [Selenium co-treated with Vitamin E] results in decreased expression of AIMP1 mRNA (PMID 19244175)
- [Selenium co-treated with Vitamin E] results in increased expression of AK3 mRNA (PMID 19244175)
- [Selenium co-treated with Vitamin E] results in increased expression of AKAP13 mRNA (PMID 19244175)
- AKT1 protein modified form inhibits the reaction [[Doxorubicin co-treated with Selenium] results in increased degradation of PARP1 protein] (PMID 17339365)
- Selenium inhibits the reaction [Doxorubicin results in increased phosphorylation of AKT1 protein] (PMID 17339365)
- [Selenium results in decreased phosphorylation of AKT1 protein] which results in increased susceptibility to Doxorubicin (PMID 17339365)
- [Selenium co-treated with Vitamin E] results in increased expression of ALG9 mRNA (PMID 19244175)
- [Selenium co-treated with Vitamin E] results in decreased expression of ANK3 mRNA (PMID 19244175)
- [Selenium co-treated with Vitamin E] results in decreased expression of ANP32B mRNA (PMID 19244175)
- Selenium inhibits the reaction [Cadmium results in increased expression of APBA2 mRNA] (PMID 34773240)
- [Selenium co-treated with Vitamin E] results in decreased expression of APPBP2 mRNA (PMID 19244175)
- [Selenium co-treated with Vitamin E] results in increased expression of APRIN mRNA (PMID 19244175)
- [Selenium co-treated with Vitamin E] results in decreased expression of AQP3 mRNA (PMID 19244175)
- Selenium results in decreased expression of and results in decreased activity of AR protein (PMID 14729601)
- [Selenium co-treated with Vitamin E] results in increased expression of ARAF mRNA (PMID 19244175)
- Selenium inhibits the reaction [AS3MT protein results in increased methylation of Arsenic] (PMID 19167370)
- [Selenium co-treated with Vitamin E] results in increased expression of ASB1 mRNA (PMID 19244175)
- [Selenium co-treated with Vitamin E] results in increased expression of ATF5 mRNA (PMID 19244175)
- [Selenium co-treated with Vitamin E] results in increased expression of ATMIN mRNA (PMID 19244175)
- [Selenium co-treated with Vitamin E] results in decreased expression of ATRX mRNA (PMID 19244175)
- [Selenium co-treated with Vitamin E] results in decreased expression of ATXN7 mRNA (PMID 19244175)
- [Selenium analog co-treated with Magnesium Oxide analog] inhibits the reaction [Diazinon results in increased expression of BAX mRNA] (PMID 27920530)
- Selenium analog inhibits the reaction [Diazinon results in increased expression of BAX mRNA] (PMID 27920530)
- Selenium inhibits the reaction [T-2 Toxin results in increased expression of BAX mRNA] (PMID 16307838)
- [Selenium co-treated with Vitamin E] results in decreased expression of BBX mRNA (PMID 19244175)
- 2-(4-morpholinyl)-8-phenyl-4H-1-benzopyran-4-one inhibits the reaction [Selenium inhibits the reaction [nickel sulfate results in decreased expression of BCL2 protein]] (PMID 34612572)
- [Selenium analog co-treated with Magnesium Oxide analog] inhibits the reaction [Diazinon results in decreased expression of BCL2 mRNA] (PMID 27920530)
- Selenium analog inhibits the reaction [Diazinon results in decreased expression of BCL2 mRNA] (PMID 27920530)
- Selenium inhibits the reaction [nickel sulfate results in decreased expression of BCL2 protein] (PMID 34612572)
- BCL2L11 protein affects the susceptibility to [Doxorubicin co-treated with Selenium] (PMID 17339365)
- BCL2L11 protein promotes the reaction [[Doxorubicin co-treated with Selenium] results in increased cleavage of and results in increased activity of CASP9 protein] (PMID 17339365)
- BCL2L11 protein promotes the reaction [[Doxorubicin co-treated with Selenium] results in increased degradation of PARP1 protein] (PMID 17339365)
- [Selenium co-treated with Vitamin E] results in increased expression of BCLAF1 mRNA (PMID 19244175)
- [Selenium co-treated with Vitamin E] results in decreased expression of BICD1 mRNA (PMID 19244175)
- BIRC5 protein affects the susceptibility to Selenium (PMID 17876054)
- [Selenium analog co-treated with Magnesium Oxide analog] inhibits the reaction [Diazinon results in decreased expression of BIRC5 mRNA] (PMID 27920530)
- Selenium analog inhibits the reaction [Diazinon results in decreased expression of BIRC5 mRNA] (PMID 27920530)
- [Selenium co-treated with Vitamin E] results in decreased expression of BLTP3B mRNA (PMID 19244175)
- [Selenium co-treated with Vitamin E] results in decreased expression of BPTF mRNA (PMID 19244175)
- [Selenium co-treated with Vitamin E] results in decreased expression of BRD2 mRNA (PMID 19244175)
- [Selenium co-treated with Vitamin E] results in increased expression of BSCL2 mRNA (PMID 19244175)
- [Selenium co-treated with Vitamin E] results in decreased expression of C1ORF50 mRNA (PMID 19244175)
- [Selenium co-treated with Vitamin E] results in increased expression of C2ORF42 mRNA (PMID 19244175)
- [Selenium co-treated with Vitamin E] results in decreased expression of CALR mRNA (PMID 19244175)
- [Selenium co-treated with Vitamin E] results in decreased expression of CALU mRNA (PMID 19244175)
- Selenium inhibits the reaction [Cadmium results in decreased expression of CAMTA1 mRNA] (PMID 34773240)
- 2-(4-morpholinyl)-8-phenyl-4H-1-benzopyran-4-one inhibits the reaction [Selenium inhibits the reaction [nickel sulfate results in decreased expression of CASP3 protein]] (PMID 34612572)
- 2-(4-morpholinyl)-8-phenyl-4H-1-benzopyran-4-one inhibits the reaction [Selenium inhibits the reaction [nickel sulfate results in increased expression of CASP3 protein modified form]] (PMID 34612572)
- [Selenium analog co-treated with Magnesium Oxide analog] inhibits the reaction [Diazinon results in increased expression of CASP3 mRNA] (PMID 27920530)
- Selenium inhibits the reaction [nickel sulfate results in decreased expression of CASP3 protein] (PMID 34612572)
- Selenium inhibits the reaction [nickel sulfate results in increased expression of CASP3 protein modified form] (PMID 34612572)
- Acetylcysteine inhibits the reaction [bisphenol A promotes the reaction [Selenium deficiency results in decreased expression of CASP8 mRNA]] (PMID 37422542)
- Acetylcysteine inhibits the reaction [bisphenol A promotes the reaction [Selenium deficiency results in decreased expression of CASP8 protein]] (PMID 37422542)
- bisphenol A promotes the reaction [Selenium deficiency results in decreased expression of CASP8 mRNA] (PMID 37422542)
- bisphenol A promotes the reaction [Selenium deficiency results in decreased expression of CASP8 protein] (PMID 37422542)
- [Doxorubicin co-treated with Selenium] promotes the reaction [FADD protein binds to CASP8 protein] (PMID 17970047)
- [Doxorubicin co-treated with Selenium] promotes the reaction [FAS protein binds to CASP8 protein] (PMID 17970047)
- necrostatin-1 inhibits the reaction [bisphenol A promotes the reaction [Selenium deficiency results in decreased expression of CASP8 mRNA]] (PMID 37422542)
- necrostatin-1 inhibits the reaction [bisphenol A promotes the reaction [Selenium deficiency results in decreased expression of CASP8 protein]] (PMID 37422542)
- Selenium analog inhibits the reaction [Diazinon results in increased expression of CASP8 mRNA] (PMID 27920530)
- 2-(4-morpholinyl)-8-phenyl-4H-1-benzopyran-4-one inhibits the reaction [Selenium inhibits the reaction [nickel sulfate results in increased expression of CASP9 protein]] (PMID 34612572)
- [Doxorubicin co-treated with Selenium] results in increased cleavage of and results in increased activity of CASP9 protein (PMID 17339365)
- Selenium analog inhibits the reaction [Magnesium Oxide analog inhibits the reaction [Diazinon results in increased expression of CASP9 mRNA]] (PMID 27920530)
- Selenium inhibits the reaction [nickel sulfate results in increased expression of CASP9 protein] (PMID 34612572)
- Arsenic promotes the reaction [Selenium results in increased expression of CAT protein] (PMID 20478284)
- Fluorides promotes the reaction [Selenium results in increased activity of CAT protein] (PMID 19652462)
- Selenium inhibits the reaction [Fluorides results in decreased activity of CAT protein] (PMID 19652462)
- [Selenium co-treated with Vitamin E] results in decreased expression of CBX5 mRNA (PMID 19244175)
- [Cadmium analog co-treated with Selenium analog co-treated with zinc sulfide analog] results in increased expression of CCL2 mRNA (PMID 21481475)
- Selenium inhibits the reaction [Glucose results in increased expression of CCL2 mRNA] (PMID 16143069)
- Selenium inhibits the reaction [Hydrogen Peroxide results in increased expression of CCL2 mRNA] (PMID 16143069)
- [Cadmium analog co-treated with Selenium analog co-treated with zinc sulfide analog] results in decreased expression of CCR3 mRNA (PMID 21481475)
- [Cadmium analog co-treated with Selenium analog co-treated with zinc sulfide analog] results in decreased expression of CD14 mRNA (PMID 21481475)
- Selenium inhibits the reaction [T-2 Toxin results in decreased expression of CD44 protein] (PMID 18196609)
- [Selenium co-treated with Vitamin E] results in decreased expression of CDC42BPA mRNA (PMID 19244175)
- [Selenium co-treated with Vitamin E] results in decreased expression of CDK10 mRNA (PMID 19244175)
- [Selenium co-treated with Vitamin E] results in increased expression of CEP350 mRNA (PMID 19244175)
- [Selenium co-treated with Vitamin E] results in decreased expression of CEP57 mRNA (PMID 19244175)
- [Selenium co-treated with Vitamin E] results in increased expression of CERT1 mRNA (PMID 19244175)
- [Selenium analog co-treated with Magnesium Oxide analog] inhibits the reaction [Diazinon results in increased expression of CFLAR mRNA] (PMID 27920530)
- Selenium analog promotes the reaction [Diazinon results in increased expression of CFLAR mRNA] (PMID 27920530)
- [Selenium co-treated with Vitamin E] results in decreased expression of CHD1 mRNA (PMID 19244175)
- [Selenium co-treated with Vitamin E] results in decreased expression of CHPF mRNA (PMID 19244175)
- [Selenium co-treated with Vitamin E] results in increased expression of CLCN3 mRNA (PMID 19244175)
- [gamma-Linolenic Acid co-treated with Iodine co-treated with Selenium] results in increased expression of and results in increased localization of CLDN5 protein (PMID 16514648)
- [Selenium co-treated with gamma-Linolenic Acid] results in increased expression of and results in increased localization of CLDN5 protein (PMID 16514648)
- [Selenium co-treated with Iodine] results in increased expression of and results in increased localization of CLDN5 protein (PMID 16514648)
- Selenium results in increased expression of and results in increased localization of CLDN5 protein (PMID 16514648)
- [Selenium co-treated with Vitamin E] results in increased expression of CLN3 mRNA (PMID 19244175)
- [Selenium co-treated with Vitamin E] results in increased expression of COG4 mRNA (PMID 19244175)
- [Cadmium analog co-treated with Selenium analog co-treated with zinc sulfide analog] results in decreased expression of COLEC12 mRNA (PMID 21481475)
- Selenium inhibits the reaction [Cadmium results in decreased expression of CPEB3 mRNA] (PMID 34773240)
- [Selenium co-treated with Vitamin E] results in decreased expression of CREB1 mRNA (PMID 19244175)
- [Selenium co-treated with Vitamin E] results in increased expression of CRYBG2 mRNA (PMID 19244175)
- [Selenium co-treated with Vitamin E] results in decreased expression of CSNK1A1 mRNA (PMID 19244175)
- [Selenium co-treated with Vitamin E] results in decreased expression of CSNK1E mRNA (PMID 19244175)
- [Selenium co-treated with Vitamin E] results in increased expression of CSPG4 mRNA (PMID 19244175)
- [Selenium co-treated with Vitamin E] results in increased expression of CSPP1 mRNA (PMID 19244175)
- [Selenium co-treated with Vitamin E] results in decreased expression of CTBP2 mRNA (PMID 19244175)
- [Selenium co-treated with Vitamin E] results in decreased expression of CTDNEP1 mRNA (PMID 19244175)
- [Selenium co-treated with Vitamin E] results in decreased expression of CUL4A mRNA (PMID 19244175)
- [Selenium co-treated with Vitamin E] results in increased expression of CUTC mRNA (PMID 19244175)
- [Cadmium analog co-treated with Selenium analog co-treated with zinc sulfide analog] results in increased expression of CXCR4 mRNA (PMID 21481475)
- 2-(4-morpholinyl)-8-phenyl-4H-1-benzopyran-4-one inhibits the reaction [Selenium inhibits the reaction [nickel sulfate results in increased expression of CYCS protein]] (PMID 34612572)
- [Selenium analog co-treated with Magnesium Oxide analog] inhibits the reaction [Diazinon results in increased expression of CYCS mRNA] (PMID 27920530)
- Selenium inhibits the reaction [nickel sulfate results in increased expression of CYCS protein] (PMID 34612572)
- [Selenium co-treated with Vitamin E] results in decreased expression of DAPK3 mRNA (PMID 19244175)
- [diethyl phosphate co-treated with Cotinine co-treated with bis(2,3,3,3-tetrachloropropyl) ether co-treated with Mercury co-treated with Selenium] results in increased expression of DCX mRNA (PMID 37914285)
- [Selenium co-treated with Vitamin E] results in increased expression of DDX17 mRNA (PMID 19244175)
- [Selenium co-treated with Vitamin E] results in decreased expression of DDX18 mRNA (PMID 19244175)
- [Selenium co-treated with Vitamin E] results in decreased expression of DDX24 mRNA (PMID 19244175)
- [Selenium co-treated with Vitamin E] results in decreased expression of DDX41 mRNA (PMID 19244175)
- [Selenium co-treated with Vitamin E] results in increased expression of DGCR8 mRNA (PMID 19244175)
- [Selenium co-treated with Vitamin E] results in increased expression of DHPS mRNA (PMID 19244175)
- Selenium inhibits the reaction [Cadmium results in decreased expression of DHX35 mRNA] (PMID 34773240)
- Selenium results in increased expression of and results in increased activity of DIO2 protein (PMID 11425850)
- [Selenium co-treated with Vitamin E] results in decreased expression of DIPA mRNA (PMID 19244175)
- DMGDH gene SNP affects the abundance of Selenium (PMID 23720494)
- [Selenium co-treated with Vitamin E] results in increased expression of DMTF1 mRNA (PMID 19244175)
- [Selenium co-treated with Vitamin E] results in decreased expression of DNAJA3 mRNA (PMID 19244175)
- [Selenium co-treated with Vitamin E] results in decreased expression of DNAJC2 mRNA (PMID 19244175)
- [Selenium co-treated with Vitamin E] results in decreased expression of DNAJC7 mRNA (PMID 19244175)
- [Selenium co-treated with Vitamin E] results in increased expression of DOHH mRNA (PMID 19244175)
- [Selenium co-treated with Vitamin E] results in decreased expression of DRC4 mRNA (PMID 19244175)
- [Selenium co-treated with Vitamin E] results in decreased expression of DSC2 mRNA (PMID 19244175)
- [Selenium co-treated with Vitamin E] results in increased expression of E2F6 mRNA (PMID 19244175)
- [Selenium co-treated with Vitamin E] results in increased expression of ECSIT mRNA (PMID 19244175)
- [Selenium co-treated with Vitamin E] results in increased expression of EDNRA mRNA (PMID 19244175)
- [Selenium co-treated with Vitamin E] results in decreased expression of EEF1A2 mRNA (PMID 19244175)
- [Selenium co-treated with Vitamin E] results in increased expression of EIF3A mRNA (PMID 19244175)
- [Selenium co-treated with Vitamin E] results in decreased expression of EIF4G1 mRNA (PMID 19244175)
- [Selenium co-treated with Vitamin E] results in decreased expression of EIF5A mRNA (PMID 19244175)
- [Selenium co-treated with Vitamin E] results in increased expression of EIF6 mRNA (PMID 19244175)
- [Selenium co-treated with Vitamin E] results in decreased expression of ELOA mRNA (PMID 19244175)
- [Selenium co-treated with Vitamin E] results in decreased expression of EMC9 mRNA (PMID 19244175)
- [Selenium co-treated with Vitamin E] results in decreased expression of EML2 mRNA (PMID 19244175)
- [Selenium co-treated with Vitamin E] results in increased expression of ERBB2 mRNA (PMID 19244175)
- Selenium inhibits the reaction [Cadmium results in increased expression of ERC2 mRNA] (PMID 34773240)
- [Selenium co-treated with Vitamin E] results in increased expression of ESRP2 mRNA (PMID 19244175)
- [Selenium co-treated with Vitamin E] results in increased expression of EWSR1 mRNA (PMID 19244175)
- Selenium inhibits the reaction [Cadmium results in decreased expression of EXOC2 mRNA] (PMID 34773240)
